Caption: The overview of lipid pathway analysis based on the results of this study. Possible disturbed metabolic pathways of the potential biomarkers for GLU, NFM and FFM. Red and yellow color boxes indicated increased and decreased lipid classes during the three hours of dairy milk intervention, respectively, in both NFM and FFM groups. The green color box indicates the decreased level of lipids at 90 min and the increased level of lipids at 180 min in both NFM and FFM groups. Lipids without boxes are intermediates that were not detected but were used as background for enrichment analysis based on the KEGG database.
Paper: Application of comparative lipidomics to elucidate postprandial metabolic excursions following dairy milk ingestion in individuals with prediabetes. Li Chen, et al. J Proteome Res. ;20(5):2583-2595. PMC8106868, F7
Pathway figure: Application of comparative lipidomics to elucidate postprandial metabolic excursions following dairy milk ingestion in individuals with prediabetes
